# NR6A1 (nuclear receptor subfamily 6 group A member 1)

Organism: Homo sapiens
Source: CollecTRI
Content: signed transcription factor to target gene interactions collected from curated and text-mined resources

Activated targets (1):
- PRM2 (protamine 2): ExTRI, GOA; PMID 15236322, 9099702, 9669523

Repressed targets (3):
- CRIPTO (cripto, EGF-CFC family member): ExTRI, NTNU curated; PMID 16954206
- POU5F1 (POU class 5 homeobox 1): ExTRI, NTNU curated; PMID 11702949, 16166633, 17030610, 19228964, 21608077, 24029702
- PPARD (peroxisome proliferator activated receptor delta): ExTRI, NTNU curated; PMID 18330480

Targets with no sign in the literature, counted as activated by default (12):
- MBD3 (methyl-CpG binding domain protein 3): ExTRI; PMID 21608077
- HCRT (hypocretin neuropeptide precursor): ExTRI; PMID 21056546
- PRM1 (protamine 1): ExTRI; PMID 15236322, 9669523
- NR6A1 (nuclear receptor subfamily 6 group A member 1): ExTRI; PMID 11702949
- UIMC1 (ubiquitin interaction motif containing 1): ExTRI; PMID 12080054
- MBD6 (methyl-CpG binding domain protein 6): ExTRI; PMID 23052207
- GDF9 (growth differentiation factor 9): ExTRI, GEREDB; PMID 12912906, 19164181
- MOS (MOS proto-oncogene, serine/threonine kinase): GEREDB; PMID 14648874
- DPEP1 (dipeptidase 1): ExTRI; PMID 17030610
- CR1 (complement C3b/C4b receptor 1 (Knops blood group)): ExTRI; PMID 23129342
- FGF4 (fibroblast growth factor 4): ExTRI; PMID 16166633
- BMP15 (bone morphogenetic protein 15): ExTRI, GEREDB; PMID 12912906, 19164181
